Regulator: N(6)-methyl-AMP(2-)
Type: small molecule
Organism: Homo sapiens
Identifier: CHEBI:144842

Targets:
- N(6)-methyl-AMP(2-) (small molecule) up-regulates the quantity of methylammonium (small molecule) as its precursor. PMID 29884623